Reaction: 2 malonyl-CoA (MNXM1106093) + 3-methylbutanoyl-CoA (MNXM1363975) = Isovaleryl triketide pyrone (MNXM1137369) + 2 CO2 (MNXM13) + 3 CoA (MNXM727276)
Not balanced or not checked.
Compounds:
- malonyl-CoA (MNXM1106093; chebi:57384), C24H33N7O19P3S, charge -5, SMILES CC(C)(COP(=O)([O-])OP(=O)([O-])OC[C@H]1O[C@@H](N2C=NC3=C2N=CN=C3N)[C@H](O)[C@@H]1OP(=O)([O-])[O-])[C@@H](O)C(=O)NCCC(=O)NCCSC(=O)CC(=O)[O-]
- 3-methylbutanoyl-CoA (MNXM1363975; chebi:57345), C26H40N7O17P3S, charge -4, SMILES CC(C)CC(=O)SCCNC(=O)CCNC(=O)[C@H](O)C(C)(C)COP(=O)([O-])OP(=O)([O-])OC[C@H]1O[C@@H](N2C=NC3=C2N=CN=C3N)[C@H](O)[C@@H]1OP(=O)([O-])[O-]
- Isovaleryl triketide pyrone (MNXM1137369; sabiorkM:31805)
- CO2 (MNXM13; chebi:16526), CO2, charge 0, SMILES O=C=O
- CoA (MNXM727276; chebi:57287), C21H32N7O16P3S, charge -4, SMILES CC(C)(COP(=O)([O-])OP(=O)([O-])OC[C@H]1O[C@@H](N2C=NC3=C2N=CN=C3N)[C@H](O)[C@@H]1OP(=O)([O-])[O-])[C@@H](O)C(=O)NCCC(=O)NCCS

The same reaction in each source database:
- SABIO-RK: 2 Malonyl-CoA + 3-Methylbutanoyl-CoA = 3 Coenzyme A + 2 CO2 + Isovaleryl triketide pyrone

Names: 3,5,7-trioxododecanoyl-CoA synthase
EC numbers: 2.3.1.206 (3,5,7-trioxododecanoyl-CoA synthase)
Source identifiers: SABIO-RK 15649
MetaNetX MNXR195054
